The Plasmalemma Vesicle-associated Protein (PLVAP) Family (TC 8.A.215)

Transporter Classification Database family. Class 8: Accessory Factors Involved in Transport; subclass 8.A: Auxiliary transport proteins. 3 transport systems.

8.A.215.1.1  The Plasmalemma Vesicle-associated Protein, PLVAP, of 442 aas and one N-terminal TMS. See family description for details.
Example: PLVAP of Homo sapiens
Protein: PLVAP (Q9BX97) - Plasmalemma vesicle-associated protein - Homo sapiens (Human) - 1 TMS - Cell membrane / Single-pass type II membrane protein

8.A.215.1.2  PLVAP of 529 aas and 1 N-terminal TMS.
Example: PLVAP of Oncorhynchus gorbuscha (pink salmon)
Protein: XP_046177880.1 - plasmalemma vesicle-associated protein-like - Oncorhynchus gorbuscha - 1 TMS

8.A.215.1.3  Plasmalemma vesicle associated protein a isoform X2 [Scophthalmus
Example: PLVAP of Scophthalmus maximus (turbot) [maximus]
Protein: XP_035489110.2 - plasmalemma vesicle associated protein a isoform X2 - Scophthalmus maximus - 2 TMS